Relations of Homo sapiens DDIAS in Comparative Toxicogenomics Database, through Pathway Commons

DDIAS is affected by 17beta-estradiol [PMID 19167446, 31614463]; 2,3,7,8-tetrachlorodibenzodioxine [PMID 21802500]; Dasatinib [PMID 20579391]; Enterolactone [PMID 19167446]; Resveratrol [PMID 19167446]; acrolein [PMID 32699268]; aflatoxin B1 [PMID 20106945, 22100608, 23630614, 25378103, 27153756, 33354967]; aflatoxin M1 [PMID 30928695]; alpha-pinene [PMID 32699268]; atrazine [PMID 22378314]; beauvericin [PMID 29203277]; benzo[a]pyrene [PMID 21802500, 25908611, 27901495, 32234424]; benzo[a]pyrene diol epoxide I [PMID 20382639, 26238291]; bis(2-chloroethyl) sulfide [PMID 25102026]; bisphenol A [PMID 25181051, 29275510, 31601247, 34947998]; calcitriol [PMID 21592394]; cisplatin [PMID 19561079]; copper(II) sulfate [PMID 19549813]; coumestrol [PMID 19167446]; cypermethrin [PMID 36063984]; diazinon [PMID 22964155]; dicrotophos [PMID 28302478]; leflunomide [PMID 28988120]; nickel atom [PMID 25583101]; niclosamide [PMID 36318118].
DDIAS is affected by ozone [PMID 32699268]; paracetamol [PMID 22230336, 33387578]; quercetin [PMID 21632981]; silicon dioxide [PMID 25895662]; sodium arsenite [PMID 29301061]; sulforaphane [PMID 31838189]; sunitinib [PMID 31533062]; temozolomide [PMID 31758290]; testosterone [PMID 21592394]; thapsigargin [PMID 22378314]; triclosan [PMID 30510588]; valproic acid [PMID 29154799]; volatile organic compound [PMID 32699268].